Relations of Homo sapiens CACNG7 in Comparative Toxicogenomics Database, through Pathway Commons
Gene-to-gene relations here were derived automatically, often by joining two papers through a shared chemical. They need not mean that one gene acts on the other.

CACNG7 has its expression controlled by PPARA [PMID 19710929].
CACNG7 is affected by CGP 52608 [PMID 28238834]; Delta(9)-tetrahydrocannabinol [PMID 29691375]; N(alpha)-methyl-L-tryptophan [PMID 31054353]; Resveratrol [PMID 23557933]; acrylamide [PMID 32763439]; aflatoxin B1 [PMID 27153756]; benzo[a]pyrene [PMID 27901495]; bis(2-ethylhexyl) phthalate [PMID 31163220]; butanal [PMID 26079696]; ethylparaben [PMID 37690743]; hydroquinone O-beta-D-glucopyranoside [PMID 17103032]; pentanal [PMID 26079696]; pirinixic acid [PMID 19710929]; propanal [PMID 26079696]; silicon dioxide [PMID 25895662].
CACNG7 is in a complex with RORA.